A human gene variant entry

## Variations
- mutations; OmimVar: 107930

## Networks
- Dopamine and serotonin metabolism (nt06028)
- Neuroactive ligand signaling (nt06544)

## Diseases
- Aromatic L-amino acid decarboxylase deficiency (H01161)

## Drugs that target it
- Eladocagene exuparvovec: D12407<US>

The variant described above: DDC deficiency
KEGG variant 1644v1, Homo sapiens
Type: Loss of function
Gene: DDC  dopa decarboxylase

## References
- Montioli R et al. A novel compound heterozygous genotype associated with aromatic amino acid decarboxylase deficiency: Clinical aspects and biochemical studies. Mol Genet Metab 127:132-137 (2019) PMID:31104889
